Deletion of 3p13-14 locus spanning FOXP1 to SHQ1 cooperates with PTEN loss in prostate oncogenesis.
GO-CAM causal activity model. Organism: Mus musculus.

Annotated activities:
- Shq1 acts causally upstream of or within positive regulation of TORC1 signaling [genetic interaction: PMID 29057879]
- Shq1 acts causally upstream of or within, positive effect (+) regulation of androgen receptor signaling pathway [genetic interaction: PMID 29057879]
- Foxp1 acts causally upstream of or within positive regulation of TORC1 signaling [genetic interaction: PMID 29057879]
- Foxp1 acts causally upstream of or within, positive effect (+) regulation of androgen receptor signaling pathway [genetic interaction: PMID 29057879]
- Pten acts causally upstream of or within negative regulation of TORC1 signaling [mutant phenotype: PMID 29057879]
- Pten acts causally upstream of or within negative regulation of androgen receptor signaling pathway [mutant phenotype: PMID 29057879]